Relations of Homo sapiens MAPK3 in Comparative Toxicogenomics Database, through Pathway Commons (part 2 of 2)
Pathway Commons computed the links between genes from records about chemicals. Many just mean that two genes share a chemical or a treatment in the cited papers.

MAPK3 is affected by cadmium sulfate [PMID 22094458, 22142850]; caesium-137 [PMID 32941855]; caffeic acid [PMID 27720869]; caffeine [PMID 21081844]; calcidiol [PMID 34255241]; calcitriol [PMID 12761878, 15879110, 19748465, 20371703, 21803404]; calcium dichloride [PMID 25824407]; calcium silicate [PMID 21762757]; calycosin [PMID 20686605]; camptothecin [PMID 24095863]; canertinib [PMID 18927496]; cannabidiol [PMID 26504004, 28601556, 30096889, 32060308, 33872753, 34575494 and 1 more]; cantharidic acid [PMID 29159945, 29345422, 31916385]; cantharidin [PMID 27113412]; capillarisin [PMID 24333736]; capsaicin [PMID 12196597, 12478662, 15385614, 16788306, 17828457, 19059400 and 11 more]; capsazepine [PMID 19059400]; carbachol [PMID 9121362, 19002953, 19017493, 19200344]; carbamazepine [PMID 28728110]; carfilzomib [PMID 30818834]; carteolol [PMID 37120125]; carvedilol [PMID 15306222, 17925438, 18787115]; celecoxib [PMID 15499625, 16463383, 19682443]; ceric oxide [PMID 23416263]; ceritinib [PMID 35803438].
MAPK3 is affected by cetrorelix [PMID 21062912]; chelator [PMID 30911355]; chelerythrine [PMID 15831558]; chitosan [PMID 36706893]; chlornitrofen; chlorogenic acid [PMID 29136249]; chloropicrin [PMID 24548678, 31884112]; chloropropylate [PMID 15064155]; chloroquine [PMID 18055026, 31310755, 32060308]; chlorothalonil [PMID 28426875]; chlorpromazine [PMID 11014349, 15924885]; chlorpyrifos [PMID 16790487, 22714038, 24793810, 26514924, 28112198, 28728110 and 1 more]; chlozolinate [PMID 18324785]; chromium(6+) [PMID 17045426, 19403854, 19895865, 23748240, 25448439, 27323401]; chrysene [PMID 12799773, 18324785]; chrysin [PMID 25770930]; chrysophanol [PMID 30300626]; ciclopirox; ciglitazone [PMID 19140230, 21080969]; cinnamaldehyde [PMID 15964311]; ciprofloxacin [PMID 26947806]; cisplatin [PMID 12663670, 15843040, 16013042, 16154539, 16386719, 18819900 and 22 more]; clofibrate [PMID 21080969]; clothianidin [PMID 31626844]; cobalt dichloride [PMID 14536030, 16507596, 17640750, 19101624, 20452389, 22134701 and 3 more].
MAPK3 is affected by cobimetinib [PMID 22084396]; cocaine [PMID 12629581, 20956312]; colforsin daropate hydrochloride [PMID 11675405, 12533312, 14975937, 17219378]; copper(II) oxide [PMID 25336953]; copper(II) sulfate [PMID 10564177]; cordycepin [PMID 34858524]; corticosterone [PMID 18324785, 21543282]; cortisol [PMID 15084347]; cosmetic [PMID 18324785]; coumestrol [PMID 16118406]; crizotinib [PMID 21266357, 21502504, 22034911, 22553343, 22729845, 23104988]; crocidolite asbestos [PMID 11306433, 12495932, 12598305, 14627993, 14737115, 16908449 and 8 more]; crocin-1 [PMID 32886819]; cudraflavone B [PMID 23881456]; curcumin [PMID 17535857, 17965732, 18214481, 18316600, 18332871, 18357586 and 13 more]; cyanophos; cycloheximide [PMID 15087236]; cyclopentanes [PMID 18324785]; cyclosporin A [PMID 22147139, 22155090, 25299210, 25772258, 32866465]; cyfluthrin [PMID 16790487, 20410157]; cyhalothrin [PMID 20410157]; cypermethrin [PMID 17980950, 18324785, 20410157, 22172556, 22664485, 23871939]; cyproconazole [PMID 29995386]; cyprodinil [PMID 23228475, 28728110, 28803809]; cyproterone acetate [PMID 10053169, 15084347, 15110108, 15964245, 18324785, 21543282].
MAPK3 is affected by cytochalasin B [PMID 18776917]; cytochalasin D [PMID 28086195]; dabrafenib [PMID 27458080, 31962201]; dactolisib [PMID 22415236]; daidzein [PMID 11403899, 16118406, 16840783, 17252558, 17266178, 18937077 and 5 more]; danazol [PMID 21543282]; dapsone [PMID 21436242]; daunorubicin [PMID 25257666, 34963561]; decabromodiphenyl ether [PMID 31675489, 33675858]; deferiprone [PMID 33285147]; deguelin [PMID 19139008, 25322282, 33512557]; delphinidin [PMID 18618485, 29451351, 33955636]; delta-hexachlorocyclohexane [PMID 15064155, 26022396]; deltamethrin [PMID 20410157, 22634059]; demethoxycurcumin [PMID 35752269]; deoxycholic acid [PMID 14747693]; deoxynivalenol [PMID 12377986, 12604842, 14644621, 14690764, 15570035, 15772366 and 15 more]; desferrioxamine B [PMID 16527254, 20368581, 31066958]; desipramine [PMID 18986328]; dexamethasone [PMID 10807665, 11751517, 15084347, 16239108, 17077316, 18097517 and 3 more]; diallyl disulfide [PMID 21695758]; diallyl trisulfide [PMID 21695758, 25205294, 25927362]; diarylheptanoid [PMID 19654927]; diazinon [PMID 28728110]; dibenz[a,h]anthracene [PMID 10771140, 28377212, 28803809].
MAPK3 is affected by dibenziodolium [PMID 15978937, 16571865, 16632126, 19371610, 19429262, 19804834 and 8 more]; dibenzo[a,l]pyrene [PMID 31255691]; dibutyl phthalate [PMID 19643168, 26133781, 26867867, 28571686, 36089060]; dichlorvos [PMID 17219378]; diclofenac [PMID 24104198, 26609140, 29777833]; dicofol [PMID 15064155, 18324785]; dicoumarol [PMID 17669387]; dieckol [PMID 33164846]; dieldrin [PMID 15888667, 18324785, 26022396]; diepoxybutane [PMID 29405768]; diethyl phthalate [PMID 28571686]; diethylstilbestrol [PMID 15316697, 18324785, 19161236, 26867867]; digitoxin [PMID 19446813]; dihydrocapsaicin [PMID 19139269]; dihydromyricetin [PMID 27539140, 36807944]; dihydroxyacetone [PMID 32506039]; diisobutyl phthalate [PMID 28571686]; dimethyl sulfoxide [PMID 24834073, 28377212, 31265865]; diminazene diaceturate [PMID 26862037]; dinitrogen [PMID 30711708]; dioscin [PMID 25111127]; dioxygen [PMID 19578757, 23728938, 25297617, 26906511, 28478070, 29630948 and 2 more]; dipentyl phthalate [PMID 28571686]; disodium cromoglycate [PMID 35961540]; disodium selenite [PMID 15845651, 17346688, 21215776, 34520753].
MAPK3 is affected by disulfiram [PMID 23033007]; diuron [PMID 18324785]; divanadium pentaoxide [PMID 12676768]; dizocilpine maleate [PMID 28987794]; dobutamine [PMID 18787115]; docosahexaenoic acid [PMID 23288142, 24986865, 26163453]; dopamine [PMID 18977218]; dorsomorphin [PMID 31900833]; doxorubicin [PMID 12884365, 14610070, 15557793, 15843167, 16059641, 16109756 and 22 more]; eckol [PMID 21514314]; ellipticine [PMID 21843585]; emetine [PMID 26332055]; emodin [PMID 19161236, 26972667, 27032576]; endocrine disruptor [PMID 25198161]; endosulfan [PMID 9860891, 14975756, 15064155, 15531431, 15888667, 18324785 and 6 more]; endrin [PMID 26022396, 26139245]; enilconazole [PMID 18324785]; enzacamene [PMID 12765243, 30597193]; enzalutamide [PMID 27994731, 28757136]; enzyme inhibitor [PMID 23301498, 25825487]; eplerenone [PMID 17596522]; epoxiconazole [PMID 18324785, 20132345]; equol [PMID 16118406, 16840783, 19427779, 21300668, 23857583]; erlotinib hydrochloride [PMID 18980991, 21195724, 28101945]; esculetin [PMID 16051289, 21600278, 24995577].
MAPK3 is affected by estriol [PMID 18324785, 28803809]; estrone [PMID 20950447, 21767602, 22230296]; etacrynic acid [PMID 14556662]; ethanol [PMID 11566570, 12065697, 17685400, 18295389, 18317950, 19735724 and 9 more]; ethion [PMID 15064155]; ethoxyquin; ethyl trans-caffeate [PMID 24892518]; ethylene glycol bis(2-aminoethyl)tetraacetic acid [PMID 19576918, 21245013, 21544200]; etofenprox; etoposide [PMID 16014620, 19720055, 26046675, 28377212, 30818834]; excitatory amino acid agonist [PMID 19201465, 26655082, 28987794]; excitatory amino acid antagonist [PMID 28987794]; famotidine [PMID 17656145]; felodipine [PMID 25257666]; fenarimol [PMID 15064155, 18324785, 26602169, 26812056]; fenbuconazole [PMID 15942997]; fenhexamid [PMID 26812056]; fenitrothion [PMID 18324785, 21251949]; fenoterol [PMID 16980553]; fenpyroximate [PMID 30818834]; fentanyl [PMID 23965172]; fenthion [PMID 18324785]; fenvalerate [PMID 20410157, 28949029, 30307764]; ferric ammonium citrate [PMID 17191120, 25858758]; ferrosoferric oxide [PMID 30098274].
MAPK3 is affected by ferulic acid [PMID 15363954, 15486966]; fexofenadine [PMID 21109747]; finasteride [PMID 18324785, 20132345]; fingolimod hydrochloride [PMID 25939952]; fipronil [PMID 28728110]; fisetin [PMID 21964635, 25428606, 31044527, 31606474]; flame retardant [PMID 16005038, 18324785]; flavanones [PMID 21616090]; flavonol [PMID 17458902, 27600294]; flavonols [PMID 28235426]; flucythrinate; fludioxonil [PMID 26812056]; fludrocortisone; fluoranthene [PMID 18324785]; fluorescein 5-isothiocyanate [PMID 27129696]; fluorotelomer alcohol [PMID 17603182]; fluoxastrobin [PMID 30818834]; fluoxetine [PMID 18836303]; fluprostenol [PMID 33486071]; flurbiprofen [PMID 19501039]; flutamide [PMID 9846162, 11118046, 11956172, 11981028, 12730620, 16169144 and 19 more]; folic acid [PMID 16251475, 16728583, 25841994, 26056802, 26906511, 29070520 and 2 more]; food additive [PMID 18324785]; formaldehyde [PMID 16352387, 22138297, 23219522, 30236600, 36534342]; formononetin [PMID 34077701].
MAPK3 is affected by formoterol fumarate [PMID 15603589, 16980553]; fullerene [PMID 22342292]; fulvestrant [PMID 15026081, 15103026, 15171712, 15316697, 15319301, 15615701 and 31 more]; gadodiamide [PMID 19561517]; gadolinium trichloride [PMID 21605080]; galaxolide [PMID 29427707]; gallic acid [PMID 22387266, 27087131]; gamma-linolenic acid [PMID 15318936, 18324785]; gamma-terpinene [PMID 31393563]; garcinol [PMID 16052481]; gefitinib [PMID 16322342, 17145836, 17805209, 17898861, 18927496, 19233551 and 15 more]; geldanamycin [PMID 15888667, 17293044, 19167484]; gemcitabine [PMID 15476743, 22348037, 23033007]; genistein [PMID 11403899, 12391264, 15090535, 16118406, 16149052, 16251475 and 17 more]; geraniol [PMID 12388655, 26154255]; ginkgolide B [PMID 19464278]; glabridin [PMID 29663662]; glutathione [PMID 21971136, 24015256]; glycitein [PMID 17088408, 20188714]; glycochenodeoxycholic acid [PMID 21507240]; gossypol [PMID 35872041]; guanosine [PMID 18456249]; hemin [PMID 16959797]; heparin [PMID 16556679, 18057711]; heptachlor [PMID 9704902, 14678745, 15064155, 15888667, 26022396, 26139245].
MAPK3 is affected by herbicide [PMID 19539684]; hesperetin [PMID 31153982]; hexachlorobenzene [PMID 21205633, 23708402, 26219504, 26358519, 28923513]; hexachlorocyclohexane [PMID 12807735, 15064155, 15888667, 23927878, 26022396, 26139245]; hexadecanoic acid [PMID 24080574, 24986865, 25614714, 34979142]; hexamethylene diisocyanate [PMID 27129696]; hexanone [PMID 14757120]; histamine [PMID 11181941, 16009787, 17656145, 21179406, 30310171]; homocysteine [PMID 16251475, 19850060, 25888188]; hyaluronic acid [PMID 12402308, 20159036]; hydrogen peroxide [PMID 10640773, 10972672, 11306433, 11325585, 11603923, 11880281 and 56 more]; hydrogen sulfide [PMID 26422756]; hydrolysable tannin [PMID 15976037]; hydroquinone [PMID 15129224, 23288922, 23290930, 23791922, 35561756]; hydroxyflutamide [PMID 10053169, 11861974, 11861975, 12730620, 15084347, 18324785 and 8 more]; hydroxytyrosol [PMID 12482581]; hyperforin [PMID 15622447, 32485087]; hypochlorous acid [PMID 18156441]; ibuprofen [PMID 34755645]; icariside II [PMID 25119583]; icatibant [PMID 11139431]; idarubicin [PMID 25257666]; iloprost [PMID 16373414]; imatinib methanesulfonate [PMID 15100154, 17030193, 26456889, 35182693]; imiquimod [PMID 20033192].
MAPK3 is affected by indirubin-3'-monoxime [PMID 21111724]; indole-3-methanol [PMID 16082211]; indometacin [PMID 12485869, 17341418, 24312908, 34755645]; indoprofen [PMID 34755645]; iohexol [PMID 34774977]; ionomycin [PMID 15477007, 18423386, 22317921, 23134680, 23775084]; iopromide [PMID 34774977]; iprodione [PMID 19564212]; irinotecan [PMID 16432164]; iron molecular entity [PMID 28483490]; isocarbophos [PMID 20688129]; isofenphos; isoniazide [PMID 31332904]; isoorientin [PMID 24374571]; isoprenaline [PMID 15292328, 16980553, 17623046, 17925438, 20215810, 21177286 and 2 more]; isoprene [PMID 30236600]; isoquercitrin [PMID 26109002]; isothiocyanate [PMID 23382840]; isovitexin 8-C-beta-glucoside [PMID 3287375, 16879721, 19242111, 22569528, 26084452, 26243020]; juglone [PMID 29992683]; kaempferol [PMID 16014620, 16118406, 18346843, 18937077, 19367675, 25177032 and 1 more]; kahweol [PMID 27424123]; kenpaullone [PMID 21111724]; ketanserin [PMID 22048642]; ketoconazole [PMID 11118046, 18324785, 26867867].
MAPK3 is affected by kresoxim-methyl [PMID 30818834]; labetalol [PMID 17925438]; lacidipine [PMID 25257666]; lapatinib [PMID 16091755, 20701607, 22233293, 25221644, 32890875, 33396024]; lead diacetate [PMID 11233754, 11861786, 15302094, 19133285, 22728154, 23370007 and 6 more]; lead nitrate [PMID 20850495, 22502979, 23451106]; lead(0) [PMID 21377791, 24106166, 25596430]; leflunomide [PMID 28988120]; leptomycin B [PMID 28942004]; leptophos [PMID 15064155]; lercanidipine [PMID 25257666, 33771646]; linalool [PMID 29029310, 31393563]; linalyl acetate [PMID 31393563]; linoleic acid [PMID 23288142]; linuron [PMID 10910998, 11861974, 18324785, 18486176, 21251949, 26867867]; lipopolysaccharide [PMID 1970628, 10357911, 11023991, 11123339, 11163183, 11543732 and 116 more]; liquiritigenin [PMID 25106122]; lithocholic acid [PMID 19782465]; lonidamine [PMID 21889928]; loperamide [PMID 23965172]; losartan [PMID 16079071]; lovastatin [PMID 19360310, 19760159, 29341888]; loxoprofen [PMID 34506768]; luteolin [PMID 10718847, 16860978, 17950587, 19344998, 19557821, 25448439 and 3 more]; luteolin 7-O-beta-D-glucoside [PMID 31381935, 34165247].
MAPK3 is affected by luteolin 7-O-neohesperidoside [PMID 26084452, 26243020]; lycopene [PMID 17051425, 17337101]; lysophosphatidic acid [PMID 11243883, 12657697, 17919812, 21179406]; malathion [PMID 23871939]; malvidin [PMID 15964118]; mancozeb [PMID 21375462, 23871939]; maneb [PMID 15824117, 30797899]; manganese(II) chloride [PMID 15010209, 15342272, 16787641, 19084589, 20152896, 23811825 and 2 more]; mangiferin [PMID 22465218]; manidipine [PMID 25257666]; masoprocol [PMID 17395008, 19503098]; matrix metalloproteinase inhibitor [PMID 24816914]; mebendazole [PMID 20848085]; mechlorethamine [PMID 31639410]; medroxyprogesterone acetate [PMID 11861974]; mefenacet; melamine [PMID 22915474, 30055240]; melatonin [PMID 29330934]; melittin [PMID 17579088, 17654254, 20082219, 22613720, 22926441, 23110475]; meloxicam [PMID 34755645]; melphalan [PMID 16025434]; menadione [PMID 11880281, 16310883, 16507596, 16996477]; meprednisone [PMID 18324785]; mepyramine [PMID 16009787]; mercury dichloride [PMID 10861847, 20951154, 21373768, 22910795, 23415682, 29981841].
MAPK3 is affected by metformin [PMID 16385087, 20590612, 23707609]; methadone [PMID 23965172]; methamphetamine [PMID 31270305]; methapyrilene [PMID 30157460]; methimazole [PMID 29990518]; methiocarb [PMID 15064155, 18324785]; methohexital [PMID 15263067]; methoxyacetic acid [PMID 15103026, 18486176]; methoxychlor [PMID 11861975, 14975756, 18324785, 26139245, 26867867, 28377212]; methyl caffeate [PMID 25481497]; methylarsonous acid [PMID 20045430, 22015448]; methylglyoxal [PMID 25933243]; methyllycaconitine [PMID 18448488, 24012499, 28202387, 28842382]; methylmercury compound [PMID 15712295, 21300091, 21549813, 23838314, 28267559, 28837763]; methylparaben [PMID 26253279]; methylselenol [PMID 19625696]; methyltestosterone [PMID 26867867]; mevalonic acid [PMID 16470222]; mibolerone [PMID 8798622]; microcystin-LR [PMID 20934494, 21983652, 22960429, 23970801, 27352821, 27393157 and 2 more]; midostaurin [PMID 15542774, 21980431]; mifepristone [PMID 10807665, 11956172, 15358673, 16175315, 18097517, 18324785 and 1 more]; mitomycin C [PMID 21810436, 34624459]; mocetinostat [PMID 26378038]; mono(2-ethylhexyl) phthalate [PMID 28390675, 30810372, 34910997, 37941498].
MAPK3 is affected by monobenzyl phthalate [PMID 28571686]; morphine [PMID 15647486, 20519536, 21235400, 21483469, 21600884, 23965172 and 3 more]; morusin [PMID 33035517]; moxifloxacin [PMID 16352735]; mycophenolic acid [PMID 20302854, 35321622]; myo-inositol hexakisphosphate [PMID 15868430, 38000455]; myricitrin [PMID 23639522]; n-propyl gallate [PMID 16756374]; naloxone [PMID 21483469]; naringin [PMID 18296682, 18951945, 22766066, 25773745, 26721195]; nebivolol [PMID 19330906]; nefazodone [PMID 27613715]; neomycin [PMID 17537980]; nickel atom [PMID 17045426, 19403854, 20881000, 30724446]; nickel dichloride [PMID 25045119]; nickel sulfate [PMID 15588916, 18495191, 19101624, 19135467, 20600219, 29567110]; niclosamide [PMID 26116531, 28426875]; nifedipine [PMID 25045119]; nilutamide [PMID 18324785, 21543282]; nimesulide [PMID 16376453]; nimodipine [PMID 25257666]; nimustine [PMID 26418950]; nitrendipine [PMID 25257666]; nitrobenzenes [PMID 18324785]; nitrofen [PMID 18324785].
MAPK3 is affected by nitroprusside [PMID 15486966, 31066958]; nocodazole [PMID 15907805]; notoginsenoside R1 [PMID 16458614, 16632126]; ochratoxin A [PMID 11711124, 17651772, 22230261, 23172667, 25002221, 27193732 and 4 more]; okadaic acid [PMID 19716839, 23775084]; oleanolic acid [PMID 20100471, 26612655, 35690101]; oligopeptide [PMID 24875536]; omacetaxine mepesuccinate [PMID 31726078]; omipalisib [PMID 22733540]; orlistat [PMID 32045588]; osimertinib [PMID 29928919, 30623574, 30993382, 34861243, 36807944]; osthole [PMID 29319219]; ouabain [PMID 28795476]; oxaliplatin [PMID 18790786]; oxidopamine [PMID 22016808, 23518299, 24997245, 31176653, 33486071]; oxybenzone [PMID 12730620]; ozone [PMID 19536146, 21543283, 29925859]; paclitaxel [PMID 11123339, 12510025, 15907805, 16051289, 16211241, 16413505 and 6 more]; pamoic acid [PMID 20826425]; panobinostat [PMID 18445700]; paracetamol [PMID 17526808, 27720869, 27866976, 28209544, 28286204, 29136249 and 3 more]; paraquat [PMID 15824117, 16687388, 16797015, 17662968, 19786089, 22879928 and 8 more]; parathion [PMID 17980950]; parathion-methyl [PMID 18324785]; parecoxib [PMID 35917206].
MAPK3 is affected by patulin [PMID 17090621, 21964610, 34896196]; pazopanib [PMID 27560553]; pelargonidin [PMID 30753810]; pencycuron; pendimethalin [PMID 15064155]; pentachlorophenol [PMID 30590774, 35550411]; pentobarbital [PMID 15263067]; peptidoglycan [PMID 19041413, 19376148, 21647617]; perfluorobutyric acid [PMID 29601859]; perfluorodecanoic acid [PMID 19135466]; perfluorohexanoic acid [PMID 29601859]; perfluorooctane-1-sulfonic acid [PMID 23761298, 26234195, 29601859, 32700164]; perfluorooctanoic acid [PMID 19440492, 26234195, 29601859, 29753068, 37044272]; perifosine [PMID 15781658]; permethrin [PMID 16621434, 17980950, 20410157, 28803809, 28866332, 30205134 and 1 more]; pesticide [PMID 18324785, 26022396]; pexidartinib [PMID 36368339]; phenanthrene [PMID 26022396]; phenanthrolines [PMID 21205633]; phenethyl caffeate [PMID 32125059]; phenethyl isothiocyanate [PMID 26456889]; phenobarbital [PMID 19751709]; phenols [PMID 16580641]; phentolamine [PMID 15306222]; phenylarsine oxide [PMID 12927602].
MAPK3 is affected by phenylephrine [PMID 10888249, 11705990, 11739382, 15007106, 15306222, 15452191 and 7 more]; phenytoin [PMID 15948689]; phorbol 12,13-dibutanoate [PMID 16251475]; phorbol 13-acetate 12-myristate [PMID 8616849, 8816498, 9545260, 10037446, 10874129, 10993886 and 94 more]; phosalone; phosphate [PMID 16763222]; phosphatidylinositol [PMID 19013290]; phosphoramidon [PMID 15177934]; phylloquinone [PMID 20301194]; phytosphingosine [PMID 17237268]; picoxystrobin [PMID 30818834, 33512557]; picropodophyllotoxin [PMID 16166596]; pindolol [PMID 17925438]; pinocembrin [PMID 18295389, 33393179]; pioglitazone [PMID 26643070]; piperine [PMID 21354279, 22542552]; plasticiser [PMID 18324785]; platycodin D [PMID 20412017, 25592318, 26078792]; plumbagin [PMID 20028456, 20576514]; polybromobiphenyl [PMID 19672399]; polychlorobiphenyl [PMID 21334430]; polycyclic arene [PMID 12970580, 23900936]; polymyxin B2 [PMID 15671028]; polyphenol [PMID 31995279]; polyphosphates [PMID 27458080, 27481191].
MAPK3 is affected by polysaccharide [PMID 15894585, 20694826, 25019244]; ponatinib [PMID 19878872, 21561767, 22409268, 22875613, 25053825, 25304212]; potassium bromate [PMID 20067818]; potassium dichromate [PMID 11678615, 23718831]; practolol [PMID 17925438]; procaine [PMID 32061592]; prochloraz [PMID 12377983, 18324785, 20132345, 20821581, 21251949, 26602169 and 1 more]; procyanidin B2 [PMID 21945981]; procymidone [PMID 10053169, 10188193, 12563111, 18324785, 20132345, 20821581 and 1 more]; prodigiosin [PMID 31077745]; progesterone [PMID 9073609, 15084347, 15358673, 16175315, 17492661, 18324785 and 5 more]; promegestone [PMID 16020483, 21258428]; propamocarb [PMID 26812056]; propanil; propazine [PMID 27431321]; propiconazole [PMID 18324785, 20132345, 23871939, 26602169, 28728110]; propofol [PMID 36207479]; propranolol [PMID 17925438, 18448488, 19903766, 20106947]; propylparaben [PMID 26253279]; prostaglandin E2 [PMID 16888076, 17805209, 18030065, 19201774, 25234201]; prostaglandin I2 [PMID 19201774]; protein kinase inhibitor [PMID 26358519]; prothiofos [PMID 15064155]; pterostilbene [PMID 19447859, 23313376, 24154491, 26138072]; puerarin [PMID 18937077, 21884717].
MAPK3 is affected by pyocyanine [PMID 24015256, 24316274]; pyrene [PMID 18324785, 26022396]; pyridaben [PMID 30818834]; pyridazines [PMID 16987592]; pyrrolidine dithiocarbamate [PMID 15477007, 15557793]; pyrroloquinoline quinone [PMID 24755484]; quercetin [PMID 10718847, 11414687, 12391264, 12589822, 12653748, 12826665 and 51 more]; quinacrine [PMID 28867437]; quinalphos [PMID 15064155]; quinazolines [PMID 21075094]; quinoline [PMID 18393446]; quinpirole [PMID 27717053]; quizartinib [PMID 25053825, 34665271]; radioopaque medium [PMID 25603236]; raloxifene hydrochloride [PMID 15712295, 16798746, 17174166, 17654759, 17962382, 20945400 and 2 more]; reactive oxygen species [PMID 11916964, 15888667, 18829485, 19647729, 19804834, 21135414 and 3 more]; regorafenib [PMID 30801954]; reparixin [PMID 33396024]; retinoid [PMID 15383624]; rimonabant [PMID 8526880, 12834810, 16822929, 18950629, 32510591]; romidepsin [PMID 15014036, 34665271]; ropinirole [PMID 18242171]; rotenone [PMID 17395008, 17596522, 19723537, 19777565, 23645222, 24755484 and 2 more]; rottlerin [PMID 15177934, 16959960, 17030193, 17080406, 18357586, 18628248 and 1 more]; ruthenium red [PMID 23219522, 23994502, 27818125].
MAPK3 is affected by rutin [PMID 19557821, 21756928]; sanguinarine [PMID 19135517]; saponin [PMID 16113053]; secobarbital [PMID 15263067]; selenic acid [PMID 21215776, 22366233]; selenocystine [PMID 23838314]; selenomethionine [PMID 16239064, 21215776]; selumetinib [PMID 22415236, 27222248, 31790661]; sepantronium [PMID 31837377]; serotonin [PMID 11426759, 30592962]; sertraline [PMID 24194395]; sevoflurane [PMID 19881297, 36207479]; silicon dioxide [PMID 19778233, 23874821, 26163174, 26865670, 27616297, 31082419]; silver molecular entity [PMID 21925250, 30711708]; silver(1+) nitrate [PMID 27624343, 35963315]; simazine [PMID 27431321]; simvastatin [PMID 17169357, 17428261, 18047562, 18625914, 19360310, 19383813 and 6 more]; sirolimus [PMID 15767555, 16255777, 16391472, 18374093, 18776922, 19151764 and 4 more]; sirtinol [PMID 21745208]; sodium arsenite [PMID 9442025, 9535875, 9710602, 10564177, 11035063, 11322385 and 57 more]; sodium chromate [PMID 14971655]; sodium dodecyl sulfate [PMID 31734321]; sodium fluoride [PMID 19376214, 19900517, 23578390, 25540590, 26862884, 30130557]; sophoraflavanone B [PMID 17716812]; sorafenib [PMID 16109713, 16255777, 16959960, 17178882, 17205056, 17229632 and 23 more].
MAPK3 is affected by sorbinil [PMID 28137510]; sotorasib [PMID 31666701]; sotrastaurin [PMID 26200092]; sphingosine 1-phosphate [PMID 1330321, 7898932, 7992057, 8223433, 8226933, 8248196 and 71 more]; spiro compound [PMID 25320076]; spironolactone [PMID 10053169, 18324785]; stanozolol [PMID 28377212]; staurosporine [PMID 15177934, 15542774, 16251475, 17003101, 19699794]; stilbenoid [PMID 22358095, 25063218]; streptozocin [PMID 25541468]; sulfonyldimethane [PMID 32562081]; sulforaphane [PMID 15896333, 22005276, 25933243, 32387680]; sulindac [PMID 12566304, 18281123, 18636201]; sulindac sulfide [PMID 15548677, 16079301, 17599376, 18261746]; sulindac sulfone [PMID 15548677]; sunitinib [PMID 27560553]; superoxide [PMID 19268487]; suramin [PMID 14674888, 15930183, 18612546]; surfactin peptide [PMID 19954742]; syringic acid [PMID 33548266]; tamibarotene [PMID 15020266]; tamoxifen [PMID 8650195, 14645110, 14975756, 15316697, 17011908, 19549922 and 7 more]; tanespimycin [PMID 17157164, 20090934, 21502504, 22810956, 24784839, 26504004]; taurocholic acid [PMID 18512153, 26518876]; tazarotene [PMID 15383624].
MAPK3 is affected by tea tree oil [PMID 31393563]; tebuconazole [PMID 18324785, 20132345, 26602169]; tebufenpyrad [PMID 33512557]; telmisartan [PMID 22124178]; temozolomide [PMID 31758290, 36176197]; tephrosin [PMID 20056314]; terbinafine [PMID 20816994]; terbutaline [PMID 11675405, 12826277, 16980553]; terbutylazine [PMID 23871939, 27431321]; teriflunomide [PMID 9973483]; tert-butyl hydroperoxide [PMID 17003459, 20100471]; testosterone [PMID 9073609, 9710597, 15084347, 15956332, 17272394, 18486176 and 11 more]; testosterone enanthate [PMID 23294483]; tetrachlorohydroquinone [PMID 18324785]; tetrachloromethane [PMID 11566570]; tetracycline [PMID 25745068]; tetradifon [PMID 26139245]; tetralin [PMID 15737489]; tetramethrin [PMID 16621434]; tetramethylpyrazine [PMID 26404762]; tetraphene [PMID 28377212]; tetrathiomolybdate(2-) [PMID 18480265, 19323979]; tetrodotoxin [PMID 15086530, 30205134]; thalidomide [PMID 15858615]; thapsigargin [PMID 15339911, 16251475, 20850495, 21147958].
MAPK3 is affected by thiamylal [PMID 15263067]; thimerosal [PMID 17698513, 18495191]; thiosemicarbazone [PMID 20931265]; thiostrepton [PMID 22761781]; thymoquinone [PMID 27060453, 34173702, 36176197]; tibolone [PMID 14764805, 16720731]; tipifarnib [PMID 19383813, 22315502]; titanium dioxide [PMID 19486931, 19695278, 20005940, 22342292, 23380242, 23825117 and 4 more]; tocopherol [PMID 12032296]; tofacitinib [PMID 21548952, 22348037]; tolclofos-methyl [PMID 15064155]; toluene 2,4-diisocyanate [PMID 16908450]; tomatidine [PMID 23566884]; topotecan [PMID 30818834]; toremifene [PMID 15316697]; toxaphene [PMID 18324785, 26022396]; trametinib [PMID 22733540, 29768711, 29950559, 33035574, 36346691]; trans-piceid [PMID 21756928, 28980048]; triadimefon [PMID 18324785, 21251949]; tributyl phosphate [PMID 24051214, 26778350]; tributylstannane [PMID 11042092, 18989867, 22223438, 23523586, 23743147, 26873547 and 2 more]; tributyrin [PMID 16252257]; trichostatin A [PMID 15103026, 15179185, 15781658, 23073524]; triclocarban [PMID 18795164, 20821581]; triclosan [PMID 18324785, 28728110, 29427707].
MAPK3 is affected by trifloxystrobin [PMID 30818834]; triflumizole; trifluoperazine [PMID 21544200]; trifluridine [PMID 30818834]; triphenyl phosphate [PMID 24051214, 26778350, 28728110]; triptonide [PMID 28666825]; triterpene [PMID 27887929]; troglitazone [PMID 11687581, 11854617, 12475986, 15064713, 16079301, 16149072 and 6 more]; trovafloxacin [PMID 32035082, 33609687]; tubocurarine [PMID 22119045]; tunicamycin [PMID 36509116]; tyrphostin AG 1478 [PMID 9710602, 11309286, 11329622, 12761878, 14674888, 14737115 and 38 more]; ursodeoxycholic acid [PMID 14747693, 24312631]; usnic acid [PMID 25078063]; valproic acid [PMID 15103026, 19006566, 21115105, 23073524, 23378038, 23892311 and 2 more]; valsartan [PMID 12846741]; vanadyl sulfate [PMID 10564177, 11943669]; varenicline [PMID 28842382]; vecuronium bromide [PMID 29486207]; vemurafenib [PMID 26640592, 26668268, 26751190, 26828592, 27087167, 27222248 and 1 more]; venetoclax [PMID 35561756]; vincaleukoblastine [PMID 28086195]; vinclozolin [PMID 9846162, 10053169, 11861974, 11861975, 12563111, 12730620 and 11 more]; vorinostat [PMID 12893773, 15781658, 30818834]; warfarin [PMID 36162953].
MAPK3 is affected by withaferin A [PMID 24019090, 24632454, 25236891, 36716864]; wogonin [PMID 21295103]; wortmannin [PMID 15177934, 15355987, 15608143, 16499871, 19139269, 19477951 and 9 more]; xanthohumol [PMID 26297991, 27317025, 35229981]; xestospongin C [PMID 23395717]; zearalenone [PMID 18324785, 25455890, 27481073]; zebularine [PMID 23320119]; zinc oxide [PMID 24374571]; zinc sulfate [PMID 10564177, 11943669, 15355987, 16606632, 19946718]; ziram [PMID 21859362]; zoledronic acid [PMID 12799645, 16322342, 16996129, 17059425, 19530242].
MAPK3 is in a complex with CREBBP; GSK3B; IQGAP1; KAT2B; MAPK1 [PMID 17392272, 20501673, 24706358]; SP1; TSC2.